L-histidine biosynthesis in Campylobacter hominis (strain ATCC BAA-381 / DSM 21671 / CCUG 45161 / LMG 19568 / NCTC 13146 / CH001A)

Class: Amino-acid biosynthesis

Sub-pathway: L-histidine from 5-phospho-alpha-D-ribose 1-diphosphate
Step 4 of 9: 1-(5-phosphoribosyl)-5-[(5-phosphoribosylamino)methylideneamino] imidazole-4-carboxamide isomerase, gene hisA (CHAB381_0946), UniProt A7I1W6, EC 5.3.1.16
  1-(5-phospho-beta-D-ribosyl)-5-[(5-phospho-beta-D-ribosylamino)methylideneamino]imidazole-4-carboxamide = 5-[(5-phospho-1-deoxy-D-ribulos-1-ylimino)methylamino]-1-(5-phospho-beta-D-ribosyl)imidazole-4-carboxamide [RHEA:15469]
  Location: Cytoplasm
  Evidence for the pathway: by sequence model
Step 5 of 9: Imidazole glycerol phosphate synthase subunit HisF, gene hisF (CHAB381_1745), UniProt A7I416, EC 4.3.2.10
  5-[(5-phospho-1-deoxy-D-ribulos-1-ylimino)methylamino]-1-(5-phospho-beta-D-ribosyl)imidazole-4-carboxamide + L-glutamine = D-erythro-1-(imidazol-4-yl)glycerol 3-phosphate + 5-amino-1-(5-phospho-beta-D-ribosyl)imidazole-4-carboxamide + L-glutamate + H(+) [RHEA:24793]
  Location: Cytoplasm
  Evidence for the pathway: by sequence model
Step 6 of 9: Imidazoleglycerol-phosphate dehydratase, gene hisB (CHAB381_0302), UniProt A7I064, EC 4.2.1.19
  D-erythro-1-(imidazol-4-yl)glycerol 3-phosphate = 3-(imidazol-4-yl)-2-oxopropyl phosphate + H2O [RHEA:11040]
  Location: Cytoplasm
  Evidence for the pathway: by sequence model
Step 7 of 9: Histidinol-phosphate aminotransferase, gene hisC (CHAB381_1298), UniProt A7I2V8, EC 2.6.1.9
  L-histidinol phosphate + 2-oxoglutarate = 3-(imidazol-4-yl)-2-oxopropyl phosphate + L-glutamate [RHEA:23744]
  Cofactors: pyridoxal 5'-phosphate
  Evidence for the pathway: by sequence model
